Aberrant Cholesterol Metabolism in Ovarian Cancer: Identification of Novel Therapeutic Targets
Aberrant Cholesterol Metabolism in Ovarian Cancer: Identification of Novel Therapeutic Targets. Jiangnan He, et al. Front Oncol. 2021;11:738177. PMC8606538, F1

Schematic illustration of cholesterol metabolism homeostasis and potential drugs. (i)Cholesterol bio synthesis. (ii) Cholesterol uptake. (iii) Cholesterol storage. (iv) Cholesterol conversion. (v) Cholesterol efflux. (i) De novo cholesterol synthesis involves nearly 30 enzymatic reactions, in which HMGR and SQLE are two key rate-limiting enzymes. FPP and GGPP, intermediates in this process, contribute to the prenylation of RAS and Rho proteins, which is necessary for RAS and Rho signaling activation. (ii) Cholesterol uptake is mediated by LDL-LDLR binding, which is followed by endocytosis of LDL by cells. However, high cholesterol accumulation leads to intracellular lipo-toxicity. High intracellular cholesterol levels suppress SREBP2 transcription factor activity, thereby restricting the expression of enzymes involved in cholesterol synthesis or cholesterol uptake. (iii) Excess cholesterol is converted into cholesterol ester by SOAT1 enzyme, then stored in lipid droplets. (iv) Excess cholesterol is converted to oxysterol through multiple enzymatic or non-enzymatic process. (v) Oxysterol activates LXR-RXR signaling and results in expression of ABCA1, ABCG1, and IDOL, which promote the cholesterol efflux pathway.

Candidate Homo sapiens genes, from OCR of the figure and alias matching: LDLR, SOAT1, SQLE, FDFT1, RHO, ABCA1, ABCG1, HMGCR
Candidate Mus musculus genes, from OCR of the figure and alias matching: Ldlr, Soat1, Sqle, ras, Fdft1, Rho, Abca1, Abcg1, Hmgcr
